Sgpp2, sphingosine-1-phosphate phosphotase 2 (Mus musculus)
===========================================================

Lipid-related gene in the LIPID MAPS Proteome Database (LMP005582). Gene ID 433323. UniProt Q810K3.

Synonyms: SPPase2; Spp2
Alternate names: sphingosine-1-phosphate phosphatase 2; sphingosine-1-phosphatase 2
Map Location: 1 C4 1
EC Number: 3.1.3.-
Function: Has specific phosphohydrolase activity towards sphingoid base 1-phosphates. Has high phosphohydrolase activity against dihydrosphingosine-1-phosphate and sphingosine-1-phosphate (S1P) in vitro. May play a role in attenuating intracellular sphingosine 1-phosphate (S1P) signaling. May play a role in pro-inflammatory signaling (By similarity). {ECO:0000250}.
Similarity: Belongs to the type 2 lipid phosphate phosphatase family. {ECO:0000305}.
Subcellular Location: Endoplasmic reticulum membrane {ECO:0000250}; Multi-pass membrane protein {ECO:0000250}.
KEGG pathways: Sphingolipid metabolism
Reactome pathways: Sphingolipid de novo biosynthesis; Sphingolipid metabolism
GO function: sphingosine-1-phosphate phosphatase activity (IEA)
GO process: sphingosine metabolic process (IEA)
GO component: endoplasmic reticulum (IEA); integral component of membrane (IEA)
Domains: Phosphatidic acid phosphatase type 2/haloperoxidase